Potassium
Canis lupus familiaris, Comparative Toxicogenomics Database, MeSH D011188

Interactions in context:
- [INS protein co-treated with Glucose] results in decreased abundance of Potassium (PMID 1013176, 140932)
- Acetylcholine promotes the reaction [[KCNJ3 protein co-treated with KCNJ6 protein] results in increased transport of Potassium] (PMID 10666054)
- Barium inhibits the reaction [[KCNJ3 protein co-treated with KCNJ6 protein] results in increased transport of Potassium] (PMID 10666054)
- [KCNJ3 protein co-treated with KCNJ6 protein] results in increased transport of Potassium (PMID 10666054)
